Scaf11: innate immunity interactions
Curated in InnateDB. Organism: Mus musculus.

- Stat4 interacts with Scaf11 (transcriptional regulation; Scaf11 dna). chromatin immunoprecipitation array, CD4-positive helper T cell, PMID 19710469